Gas8 (MGI:MGI:1202386)
Organism: Mus musculus
Type: Gene Ontology causal activity model

Annotated activities:
- Drc4 acts causally upstream of or within epithelial cilium movement involved in extracellular fluid movement (occurs in brain) [mutant phenotype: PMID 27472056]
- Drc4 acts causally upstream of or within epithelial cilium movement involved in extracellular fluid movement (occurs in ependymal cell; occurs in brain ependyma) [mutant phenotype: PMID 27472056]
- Drc4 acts causally upstream of or within brain development (occurs in brain) [mutant phenotype: PMID 27472056]
- Drc4 acts causally upstream of or within brain development (results in development of brain) [mutant phenotype: PMID 27472056]
- Drc4 acts causally upstream of or within determination of left/right symmetry [mutant phenotype: PMID 27472056]
- Drc4 acts causally upstream of or within epithelial cilium movement involved in extracellular fluid movement (occurs in epithelial cell; occurs in trachea epithelium) [mutant phenotype: PMID 27472056]
- Drc4 acts causally upstream of or within intracellular protein localization [direct assay: PMID 18396146]
- Drc4 acts causally upstream of or within axoneme assembly (occurs in trachea epithelium) [mutant phenotype: PMID 27472056]
- Drc4 has small GTPase binding [direct assay: PMID 18396146]
Other statements:
- Drc4 (located in 9+2 motile cilium (part of choroid plexus epithelial cell; part of choroid plexus)) [immunofluorescence: PMID 29317443]
- Drc4 (located in 9+2 motile cilium (part of ependymal cell; part of brain)) [immunofluorescence: PMID 29317443]
- Drc4 (located in 9+2 motile cilium (part of trachea epithelium)) [direct assay: PMID 27472056]
- Drc4 (located in Golgi apparatus) [direct assay: PMID 18396146]
- Drc4 (located in axoneme) [sequence orthology: GO_REF:0000008]
- Drc4 (located in motile cilium (part of bronchus epithelium)) [direct assay: PMID 11751847]
- Drc4 (located in motile cilium (part of oviduct)) [direct assay: PMID 11751847]